MNXR157127: Triacylglycerol hexadecanoate exchange

Reaction: Triacylglycerol hexadecanoate [side 1] = Triacylglycerol hexadecanoate [side 2]
Mass and charge balanced. Transport between compartments.
Compounds:
- Triacylglycerol hexadecanoate (MNXM1094171; biggM:tag160)

The same reaction in each source database:
- BiGG EX_tag160_e (Triacylglycerol hexadecanoate exchange): Triacylglycerol  hexadecanoate [model boundary] = Triacylglycerol  hexadecanoate [extracellular]
